Pathway figure: Redox Biology and the Interface Between Bioenergetics, Autophagy and Circadian Control of Metabolism
Paper: Redox Biology and the Interface Between Bioenergetics, Autophagy and Circadian Control of Metabolism. Adam R. Wende, et al. Free Radic Biol Med. ;100:94-107. PMC5124549, Figure 1
Text mining of the figure suggests these Homo sapiens genes: KDM3A, OGT, TF

Caption: (A) Redox control of gene expression as explained in the text. Central focus is on cellular nitric oxide (•NO) signaling. (B). Metabolic control of gene expression through mitochondrial superoxide (O2•−) signaling via hexosamine biosynthesis pathway (HBP) flux increasing UDP-GlcNAc and protein O-GlcNAcylation (O-GlcNAc). Including both cytosolic endothelial cell, nitric oxide synthase 3 (eNOS) to reduce nitric oxide signaling and mitochondrial proteins of oxidative phosphorylation (I, II, III, IV, and V). Additional recent focus has been on the tet methylcytosine dioxygenases (TETs) to regulate DNA methylation (5-m) to hydroxymethylation (5-hm).
